CAT inhibition of osteoclast differentiation
Recent advances in the multifaceted mechanisms of catalpol in treating osteoporosis. Na Li, et al. Front Pharmacol. 2025;16(NA). PMC11913683, F3

Mechanism of CAT inhibition of osteoclast differentiation. These include the regulatory mechanism between CAT initiating the RANKL/RANK signaling pathway through upstream signaling, the regulatory role between the Sirt 6/ERα/FasL signaling pathway and their downstream targets, inhibiting osteoclast differentiation, and intervening in the apoptosis process

Possible Homo sapiens genes, matched automatically to the figure's text: PTEN, SIRT6, NFATC1, BAX, CTSK, 100187907, OSCAR
